The Mitosomal β-Barrel Outer Membrane Protein of 30 kDa (MBOMP30) Family (TC 9.B.233)

Transporter Classification Database family. Class 9: Incompletely Characterized Transport Systems; subclass 9.B: Putative transport proteins. 1 transport systems.

9.B.233.1.1  The mitosomal outer membrane β-barrel protein of 8 or 10 β-strands, MBOMP30, of 288 aas with no N-terminal targetting sequence (Santos et al. 2015).
Example: MBOMP30 of Entamoeba histolytica
Protein: C4LUS8 - Uncharacterized protein - Entamoeba histolytica